EC 1.14.99.42: zeaxanthin 7,8-dioxygenase (BRENDA)
Synonyms: ZCD, zeaxanthin 7, 8 (7, 8)-cleavage dioxygenase, zeaxanthin 7,8(7',8')-cleavage dioxygenase, zeaxanthin 7,8-cleavage dioxygenase